Gastric Acid Production
Source: PathBank, through Pathway Commons. Organism: Homo sapiens.
Genes (5): ATP4A, ATP4B, CA1, CLCNKA, CLIC2
Small molecules (5): carbon dioxide; chloride; hydrogencarbonate; hydron; water
These relations were computed from reaction records, so a cited paper may support only one of the underlying steps.

Network:
Each of water, carbon dioxide is consumed under control of CA1 [PMID 7574487, 11101628, 11172051, 11676494, 14600151].
water is used to produce hydron; hydrogencarbonate [PMID 7011879, 7574487, 7672338, 10677517, 10938543, 11101628 and 10 more].
carbon dioxide is used to produce hydron; hydrogencarbonate [PMID 120192, 234739, 1311094, 1554744, 2111324, 2169869 and 48 more].
CA1 controls production of hydron; hydrogencarbonate [PMID 7574487, 11101628, 11172051, 11676494, 14600151].
water reacts with carbon dioxide [PMID 7011879, 7574487, 7672338, 10677517, 10938543, 11101628 and 10 more].
CLCNKA controls transport of the chemical chloride [PMID 1315307, 1321750, 1379744, 1664410, 1849271, 2155780 and 47 more].
CLIC2 controls transport of the chemical chloride.
Found in complexes with one another: ATP4A, ATP4B [PMID 14681455, 17255364, 19064992].